tertatolol
Rattus norvegicus, Comparative Toxicogenomics Database, MeSH C005632

Tertatolol binds to protein:
- Htr1b (PMID 11888550)

Interactions in context:
- tertatolol inhibits the reaction [[1-((4-fluorobenzoylamino)ethyl)-4-(7-methoxy-1-naphthyl)piperazine hydrochloride binds to and results in increased activity of HTR1A protein] which results in decreased susceptibility to Apomorphine] (PMID 8539317)
- tertatolol inhibits the reaction [[1-((4-fluorobenzoylamino)ethyl)-4-(7-methoxy-1-naphthyl)piperazine hydrochloride binds to and results in increased activity of HTR1A protein] which results in decreased susceptibility to Physostigmine] (PMID 8539317)
- tertatolol inhibits the reaction [[8-Hydroxy-2-(di-n-propylamino)tetralin binds to and results in increased activity of HTR1A protein] which results in decreased susceptibility to Apomorphine] (PMID 8539317)
- tertatolol inhibits the reaction [[8-Hydroxy-2-(di-n-propylamino)tetralin binds to and results in increased activity of HTR1A protein] which results in decreased susceptibility to Physostigmine] (PMID 8539317)
